One subsystem of RECON1, a genome-scale metabolic model of Homo sapiens: 37 reactions and 10 genes.

- ATP + CoA + Elaidic acid <=> AMP + Trans-Octadec-2-enoyl-CoA + Diphosphate in the cytosol. Fatty-acid--CoA ligase, encoded by ACSL1.
- ATP + CoA + Octadecenoate (n-C18:1) => AMP + Octadecenoyl-CoA (n-C18:1CoA) + Diphosphate in the cytosol. Fatty acid  CoA ligase  octadecenoate, encoded by ACSL3 or ACSL1 or ACSL3.
- ATP + CoA + Linoleic acid (all cis C18:2) n-6 <=> AMP + Linoleic coenzyme A + Diphosphate in the cytosol. Linoleic acid:CoA ligase (AMP-forming) (EC 6.2.1.3), encoded by ACSL1.
- ATP + CoA + Linoelaidic acid (all trans C18:2) <=> AMP + Linoelaidyl coenzyme A + Diphosphate in the cytosol. Fatty-acid--CoA ligase, encoded by ACSL1.
- ATP + CoA + Gamma-linolenic acid <=> AMP + Gamma-linolenoyl-CoA + Diphosphate in the cytosol. Gamma-Linolenic acid:CoA ligase (AMP-forming), encoded by ACSL1.
- ATP + CoA + Alpha-Linolenic acid, C18:3, n-3 <=> AMP + Alpha-Linolenoyl-CoA + Diphosphate in the cytosol. Alpha-Linolenic acid:CoA ligase (AMP-forming) (EC 6.2.1.3), encoded by ACSL1.
- ATP + CoA + Stearidonic acid C18:4, n-3 <=> AMP + Diphosphate + Stearidonyl coenzyme A in the cytosol. Fatty-acid--CoA ligase, encoded by ACSL1.
- ATP + CoA + Pristanic acid => AMP + Diphosphate + Pristanoyl-CoA; 2,6,10,14-tetramethylpentadecanoyl-CoA in the cytosol. Fatty-acid--CoA ligase, encoded by SLC27A2.
- Arachidic acid + ATP + CoA <=> AMP + Arachidyl coenzyme A + Diphosphate in the cytosol. Fatty-acid--CoA ligase, encoded by ACSL1.
- ATP + CoA + Dihomo-gamma-linolenic acid (n-6) <=> AMP + Dihomo-gamma-linolenyl coenzyme A + Diphosphate in the cytosol. Fatty-acid--CoA ligase, encoded by ACSL1.
- Arachidonic acid + ATP + CoA <=> AMP + C20:4-CoA + Diphosphate in the cytosol. Fatty-acid--CoA ligase (EC 6.2.1.15), encoded by ACSL1.
- ATP + CoA + Eicosatetranoic acid <=> AMP + Eicosatetranoyl coenzyme A + Diphosphate in the cytosol. Fatty-acid--CoA ligase, encoded by ACSL1.
- Arachidonic acid + ATP + CoA => AMP + C20:4-CoA + Diphosphate in the cytosol. Fatty-acid--CoA ligase (EC 6.2.1.15), encoded by ACSL4 or 22305_AT2 or ACSL3 or 22305_AT1 or ACSL1 or ACSL3 or ACSL4.
- ATP + CoA + Timnodonic acid C20:5, n-3 <=> AMP + Diphosphate + Timnodonyl coenzyme A in the cytosol. Fatty-acid--CoA ligase, encoded by ACSL1.
- ATP + CoA + Phytanic acid <=> AMP + Phytanoyl-CoA(4-) + Diphosphate in the cytosol. Fatty-acid--CoA ligase (EC 6.2.1.24), encoded by SLC27A2.
- Adrenic acid + ATP + CoA <=> Adrenyl coenzyme A + AMP + Diphosphate in the cytosol. Fatty-acid--CoA ligase, encoded by ACSL1.
- ATP + CoA + Docosa-4,7,10,13,16-pentaenoic acid (n-6) <=> AMP + Docosa-4,7,10,13,16-pentaenoyl coenzyme A + Diphosphate in the cytosol. Fatty-acid--CoA ligase, encoded by ACSL1.
- ATP + Clupanodonic acid + CoA <=> AMP + Clupanodonyl CoA + Diphosphate in the cytosol. Fatty-acid--CoA ligase, encoded by ACSL1.
- ATP + CoA + Cervonic acid, C22:6 n-3 <=> AMP + Cervonyl coenzyme A + Diphosphate in the cytosol. Fatty-acid--CoA ligase, encoded by ACSL1.
- ATP + CoA + Cervonic acid, C22:6 n-3 => AMP + Cervonyl coenzyme A + Diphosphate in the cytosol. Fatty-acid--CoA ligase, no gene assigned.
- ATP + CoA + Lignoceric acid <=> AMP + Lignocericyl coenzyme A + Diphosphate in the cytosol. Fatty-acid--CoA ligase, encoded by ACSL1.
- ATP + CoA + Nervonic acid <=> AMP + Nervonyl coenzyme A + Diphosphate in the cytosol. Fatty-acid--CoA ligase, encoded by ACSL1.
- ATP + CoA + Tetracosatetraenoic acid n-6 <=> AMP + Diphosphate + Tetracosatetraenoyl coenzyme A in the cytosol. Fatty-acid--CoA ligase, encoded by ACSL1.
- ATP + CoA + Tetracosapentaenoic acid, n-6 <=> AMP + Diphosphate + Tetracosapentaenoyl coenzyme A, n-6 in the cytosol. Fatty-acid--CoA ligase, encoded by ACSL1.
- ATP + CoA + Tetracosapentaenoic acid, n-3 <=> AMP + Diphosphate + Tetracosapentaenoyl coenzyme A, n-3 in the cytosol. Fatty-acid--CoA ligase, encoded by ACSL1.
- ATP + CoA + Tetracosahexaenoic acid, n-3 <=> AMP + Diphosphate + Tetracosahexaenoyl coenzyme A in the cytosol. Fatty-acid--CoA ligase, encoded by ACSL1.
- ATP + CoA + Hexacosanoate n C260 <=> AMP + Hexacosanoyl CoA n C260CoA + Diphosphate in the cytosol. Fatty-acid--CoA ligase (n-C26:0), encoded by ACSL1.
- ATP + Butyrate (n-C4:0) + CoA => AMP + Butanoyl-CoA + Diphosphate in the mitochondria. Fatty-acid--CoA ligase (butanoate), mitochondrial (EC 6.2.1.2), encoded by ACSM1.
- ATP + CoA + Octanoate (n-C8:0) => AMP + Octanoyl-CoA (n-C8:0CoA) + Diphosphate in the cytosol. Fatty-acid--CoA ligase (octanoate) (EC 6.2.1.3), encoded by ACSL3 or ACSL3.
- 4 CoA + 3 FAD + 4 H2O + Trans-Hexadec-2-enoyl-CoA + 4 NAD+ => 4 Acetyl-CoA + 3 FADH2 + 4 H+ + 4 NADH + Octanoyl-CoA (n-C8:0CoA) in the mitochondria. Beta oxidation  fatty acid, encoded by ACADM or ACADS.
- ATP + CoA + Tetradecanoate (n-C14:0) => AMP + Diphosphate + Tetradecanoyl-CoA (n-C14:0CoA) in the cytosol. Fatty acid  CoA ligase  tetradecanoate, encoded by ACSL3.
- ATP + CoA + Pentadecanoate C150 <=> AMP + Diphosphate + Pentadecanoyl Coenzyme A in the cytosol. Fatty-acid--CoA ligase, encoded by ACSL1 or ACSL3 or ACSL3 or 22305_AT2 or ACSL4 or 22305_AT1.
- ATP + CoA + Hexadecanoate (n-C16:0) => AMP + Palmitoyl-CoA (n-C16:0CoA) + Diphosphate in the cytosol. Fatty acid  CoA ligase  hexadecanoate (EC 6.2.1.3), encoded by ACSL1 or ACSL5 or ACSL3 or 22305_AT2 or 22305_AT1 or ACSL3.
- ATP + CoA + Hexadecenoate (n-C16:1) <=> AMP + Hexadecenoyl-CoA (n-C16:1CoA) + Diphosphate in the cytosol. Fatty acid  CoA ligase  hexadecenoate, encoded by ACSL1.
- ATP + CoA + Heptadecanoate C170 <=> AMP + Heptadecanoyl coa + Diphosphate in the cytosol. Fatty-acid--CoA ligase, encoded by 22305_AT2 or ACSL3 or ACSL4 or 22305_AT1 or ACSL3 or ACSL1.
- ATP + CoA + Octadecanoate (n-C18:0) => AMP + Diphosphate + Stearoyl-CoA (n-C18:0CoA) in the cytosol. Fatty acid  CoA ligase  octadecanoate (EC 6.2.1.3), encoded by ACSL5 or ACSL1 or ACSL3 or 22305_AT1 or 22305_AT2 or ACSL3.
- ATP + CoA + Vaccenic acid <=> AMP + Diphosphate + Vaccenyl coenzyme A in the cytosol. Fatty-acid--CoA ligase, encoded by ACSL1.

Subsystem: Fatty acid activation